Automatic matches of the figure's words to Homo sapiens gene names (unchecked): SMAD2, SMAD3, ILK, GSK3B, CTNNB1, SMAD4, RHOA, TFG, SNAI2, ZEB2, ZEB1, CDH1

Caption: mechanism of EMT progression in TGF-β mediated signaling pathway
Paper: Targeting epithelial-mesenchymal transition signaling pathways with Dietary Phytocompounds and repurposed drug combinations for overcoming drug resistance in various cancers. A.N.K.V. Sravani, et al. Heliyon. 2025 Feb 15;11(3). PMC11830326, F4
Pathway figure: Targeting epithelial-mesenchymal transition signaling pathways with Dietary Phytocompounds and repurposed drug combinations for overcoming drug resistance in various cancers
